Inhibition, Aromatase leads to Reduction, 17beta-estradiol synthesis by the undifferentiated gonad
Key event relationship 2144, AOP-Wiki
Upstream event: Inhibition, Aromatase
Downstream event: Reduction, 17beta-estradiol synthesis by the undifferentiated gonad

Taxa (evidence): Oreochromis niloticus (low), zebrafish (moderate)
Life stages: before or during gonadal sex differentiation (high)
Sex: Unspecific (moderate)

Part of:
- Aromatase inhibition leads to male-biased sex ratio via impacts on gonad differentiation (AOP 346)

Description:
Aromatase (cyp191a) is a cytochrome P450-based enzyme that is rate limiting for the synthesis of 17ß-estradiol (E2) from testosterone in vertebrates (Simpson et al. 1994; Miller 1988; Payne and Hale 2004). The expression and activity of aromatase in the bipotential gonad of developing organisms, and subsequent autocrine and/or paracrine signaling mediated by E2 interactions with the estrogen receptor (or lack thereof), are thought to be key regulators of sex determination and gonadal differentation in vertebrates (Angelopoulou et al. 2012; Nakamura 2010).

Weight of evidence:
See below

Biological plausibility:
There is little direct evidence of E2 production by the bipotential gonad, or that inhibition of aromatase decreases in E2 production in same. However, given the well-established role of aromatase in E2 production (Simpson et al. 1994; Payne and Hale, 2004) and the close association between aromatase expression and activity and gonadal sex determination/differentiation (Angelopoulou et al. 2012; Nakamura 2010), it is highly plausible that local estrogen production in the bipotential gonad plays a significant role in gonadal differentiation. However, particularly for species with genetic sex determination, it is just one of multiple determinants that ultimately influences differentiation of the gonad (Angelopoulou et al. 2012).

Empirical evidence:
Multiple lines of empirical evidence support a link between aromatase inhibition and decreased E2 synthesis in bipotential gonads of developing fish.
- In Nile Tilapia (Oreochromis niloticus) reared at the 27°C, genetic males exhibited lower levels of aromatase gene expression and E2 levels during the critical period of sexual differentiation (18-26 days post fertilization) than genetic females. This correlation suggests that aromatase repression at the onset of sexual differentiation reduces the biosynthesis of E2 in the undifferentiated gonad. (D'Cotta et al. 2001)
- Generation of cyp19a1a and cyp19a1b (gonadal and brain forms of aromatase, respectively) gene mutant lines and a cyp19a1a;cyp19a1b double knockout line in zebrafish using transcription activator like effector nucleases (TALENs) showed that in both cyp19a1a-deficient and double knockout fish, E2 levels were significantly lower than in wild-type and cyp19a1b-deficient fish (Yin et al. 2017).
- Control XY and cyp19a1a -/- (deficient and double knockout) XX Nile tilapia had significantly lower levels of serum E2 when compared to the control XX and cyp19a1a+/- XX fish suggesting a decrease in E2 due to the cyp19a1a deficiency. (Zhang et al. 2017)

Uncertainties and inconsistencies:
As noted below it is difficult to predict the full suite of vertebrate species this KER might apply to. In addition, studies directly examining synthesis of E2 by bipotential gonads in organisms exposed to aromatase inhibitors are lacking.

Known modulating factors:
Aromatase expression during gonadal differentiation is subject to both environmental and genetic controls to various degrees depending on species (Angelopoulou et al. 2012, Sarre et al. 2004). However, generalizable relationships that account for effects of specific parameters in the response-response relationships underlying this KER are currently unknown.

Quantitative understanding:
Quantitative understanding of this linkage is currently weak.

Response-response relationship:
To date, none of the studies reviewed have offered insights into the quantitative relationship between the degree of aromatase inhibition and E2 synthesis by the undifferentiated, bipotential gonad.

Time scale:
- Based on studies in mature adult fish (fathead minnows, Pimephales promelas) effects of model aromatase inhibitors on E2 production (e.g., plasma concentrations) can be detected within a few hours of exposure in vivo (Schroeder et al. 2017; Skolness et al. 2011).
- Based on in vitro studies, significant reductions in aromatase activity and associated E2 synthesis can be detected in 90 min or less (Villeneuve et al. 2006).

Feedback loops:
Aromatase expression and E2 synthesis in adult fish of several species are subject to feedback regulation via the brain-pituitary-gonadal axis (e.g., Villeneuve et al. 2009; 2013; Ankley et al. 2009; Yu et al. 2020; Norris 1997; Miller 1988; Callard et al. 2001).
However, it is unclear whether these feedback mechanisms are active during gonadal differentiation.

Taxonomic applicability:
Life Stage
The life stage applicable to this KER is developing embryos and juveniles during the gonadal differentiation. This KER is not applicable to sexually differentiated adults.
Sex
Because this KER occurs during differentiation, the relationship is relevant to animals with an undetermined (non-specific) sex.
Taxonomic Applicability
Sequencing studies studies with mammalian, amphibian, reptile, bird, and fish species have shown that aromatase is well conserved among all vertebrates (Wilson et al. 2005; LaLone et al. 2018).
However, it is difficult to predict the biological domain of applicability of this KER based on phylogenetic characteristics. There is considerable within class variability, for example, among both fish and reptile species as to the role of aromatase expression and estrogen signaling in determining gonadal sex (Angelopoulou et al. 2012; Sarre et al. 2004). Thus susceptibility and relative sensitivities may vary considerably between species.

References:
Angelopoulou, R., Lavranos, G., & Manolakou, P. (2012). Sex determination strategies in 2012: towards a common regulatory model?. Reproductive biology and endocrinology : RB&E, 10, 13. https://doi.org/10.1186/1477-7827-10-13
Ankley, G. T., Bencic, D. C., Cavallin, J. E., Jensen, K. M., Kahl, M. D., Makynen, E. A., Martinovic, D., Mueller, N. D., Wehmas, L. C., & Villeneuve, D. L. (2009). Dynamic nature of alterations in the endocrine system of fathead minnows exposed to the fungicide prochloraz. Toxicological sciences : an official journal of the Society of Toxicology, 112(2), 344–353. https://doi.org/10.1093/toxsci/kfp227
Callard, G. V., Tchoudakova, A. V., Kishida, M., & Wood, E. (2001). Differential tissue distribution, developmental programming, estrogen regulation and promoter characteristics of cyp19 genes in teleost fish. The Journal of steroid biochemistry and molecular biology, 79(1-5), 305–314. https://doi.org/10.1016/s0960-0760(01)00147-9
D'Cotta, H., Fostier, A., Guiguen, Y., Govoroun, M., & Baroiller, J. F. (2001). Aromatase plays a key role during normal and temperature-induced sex differentiation of tilapia Oreochromis niloticus. Molecular reproduction and development, 59(3), 265–276. https://doi.org/10.1002/mrd.1031
LaLone, C.A., D.L. Villeneuve, J.A. Doering, B.R. Blackwell, T.R. Transue, C.W. Simmons, J. Swintek, S.J. Degitz, A.J. Williams and G.T. Ankley. 2018. Evidence for cross-species extrapolation of mammalian-based high-throughput screening assay results. Environ. Sci. Technol. 52, 13960-13971.
Miller W. L. (1988). Molecular biology of steroid hormone synthesis. Endocrine reviews, 9(3), 295–318. https://doi.org/10.1210/edrv-9-3-295
Nakamura M. (2010). The mechanism of sex determination in vertebrates-are sex steroids the key-factor?. Journal of experimental zoology. Part A, Ecological genetics and physiology, 313(7), 381–398. https://doi.org/10.1002/jez.616
Norris, D. O. Vertebrate Endocrinology, 3rd ed.; Academic Press: San Diego, CA, 1997.
Payne, A. H., & Hales, D. B. (2004). Overview of steroidogenic enzymes in the pathway from cholesterol to active steroid hormones. Endocrine reviews, 25(6), 947–970. https://doi.org/10.1210/er.2003-0030
Sarre, S. D., Georges, A., & Quinn, A. (2004). The ends of a continuum: genetic and temperature-dependent sex determination in reptiles. BioEssays : news and reviews in molecular, cellular and developmental biology, 26(6), 639–645. https://doi.org/10.1002/bies.20050
Schroeder, A. L., Ankley, G. T., Habib, T., Garcia-Reyero, N., Escalon, B. L., Jensen, K. M., Kahl, M. D., Durhan, E. J., Makynen, E. A., Cavallin, J. E., Martinovic-Weigelt, D., Perkins, E. J., & Villeneuve, D. L. (2017). Rapid effects of the aromatase inhibitor fadrozole on steroid production and gene expression in the ovary of female fathead minnows (Pimephales promelas). General and comparative endocrinology, 252, 79–87. https://doi.org/10.1016/j.ygcen.2017.07.022
Simpson, E. R., Mahendroo, M. S., Means, G. D., Kilgore, M. W., Hinshelwood, M. M., Graham-Lorence, S., Amarneh, B., Ito, Y., Fisher, C. R., & Michael, M. D. (1994). Aromatase cytochrome P450, the enzyme responsible for estrogen biosynthesis. Endocrine reviews, 15(3), 342–355. https://doi.org/10.1210/edrv-15-3-342
Skolness, S. Y., Durhan, E. J., Garcia-Reyero, N., Jensen, K. M., Kahl, M. D., Makynen, E. A., Martinovic-Weigelt, D., Perkins, E., Villeneuve, D. L., & Ankley, G. T. (2011). Effects of a short-term exposure to the fungicide prochloraz on endocrine function and gene expression in female fathead minnows (Pimephales promelas). Aquatic toxicology (Amsterdam, Netherlands), 103(3-4), 170–178. https://doi.org/10.1016/j.aquatox.2011.02.016
Villeneuve, D. L., Breen, M., Bencic, D. C., Cavallin, J. E., Jensen, K. M., Makynen, E. A., Thomas, L. M., Wehmas, L. C., Conolly, R. B., & Ankley, G. T. (2013). Developing predictive approaches to characterize adaptive responses of the reproductive endocrine axis to aromatase inhibition: I. Data generation in a small fish model. Toxicological sciences : an official journal of the Society of Toxicology, 133(2), 225–233. https://doi.org/10.1093/toxsci/kft068
Villeneuve, D. L., Knoebl, I., Kahl, M. D., Jensen, K. M., Hammermeister, D. E., Greene, K. J., Blake, L. S., & Ankley, G. T. (2006). Relationship between brain and ovary aromatase activity and isoform-specific aromatase mRNA expression in the fathead minnow (Pimephales promelas). Aquatic toxicology (Amsterdam, Netherlands), 76(3-4), 353–368. https://doi.org/10.1016/j.aquatox.2005.10.016
Villeneuve, D. L., Mueller, N. D., Martinović, D., Makynen, E. A., Kahl, M. D., Jensen, K. M., Durhan, E. J., Cavallin, J. E., Bencic, D., & Ankley, G. T. (2009). Direct effects, compensation, and recovery in female fathead minnows exposed to a model aromatase inhibitor. Environmental health perspectives, 117(4), 624–631. https://doi.org/10.1289/ehp.11891
Wilson, J. Y., McArthur, A. G., & Stegeman, J. J. (2005). Characterization of a cetacean aromatase (CYP19) and the phylogeny and functional conservation of vertebrate aromatase. General and comparative endocrinology, 140(1), 74–83. https://doi.org/10.1016/j.ygcen.2004.10.004
Yin, Y., Tang, H., Liu, Y., Chen, Y., Li, G., Liu, X., & Lin, H. (2017). Targeted Disruption of Aromatase Reveals Dual Functions of cyp19a1a During Sex Differentiation in Zebrafish. Endocrinology, 158(9), 3030–3041. https://doi.org/10.1210/en.2016-1865
Yu, Q., Peng, C., Ye, Z., Tang, Z., Li, S., Xiao, L., Liu, S., Yang, Y., Zhao, M., Zhang, Y., & Lin, H. (2020). An estradiol-17β/miRNA-26a/cyp19a1a regulatory feedback loop in the protogynous hermaphroditic fish, Epinephelus coioides. Molecular and cellular endocrinology, 504, 110689. https://doi.org/10.1016/j.mce.2019.110689
Zhang, X., Li, M., Ma, H., Liu, X., Shi, H., Li, M., & Wang, D. (2017). Mutation of foxl2 or cyp19a1a Results in Female to Male Sex Reversal in XX Nile Tilapia. Endocrinology, 158(8), 2634–2647. https://doi.org/10.1210/en.2017-00127